Nitrendipine
Oryctolagus cuniculus, Comparative Toxicogenomics Database, MeSH D009568

Effects on cell and tissue processes:
- Nitrendipine inhibits the reaction [Calcium results in increased vasoconstriction], in Ear, Arteries (PMID 1691398)
- Nitrendipine results in decreased vasodilation, in Femoral Artery (PMID 1953605)
